proline porin OpdB OpdB proline porin (opdB, PA2700); also called opdB

Organism: Pseudomonas aeruginosa PAO1
Location: Outer Membrane
General function: transport
Specific function: porin activity